ARL6IP6 (ADP-ribosylation-like factor 6 interacting protein 6)
Signalling relations curated in SPIKE. Organism: Homo sapiens.

- Upstream: MYC activates (+) ARL6IP6 by transcription regulation. MYC putative target genes [Zeller 2006, PMID 17093053]